# Targets of RFX1 (part 1 of 2)

Organism: Saccharomyces cerevisiae S288C
Source: Saccharomyces Genome Database

Targets (597):
- YNCB0013W (tQ(UUG)B), tRNA-Gln: microarray RNA expression level
- EFB1 (YAL003W), translation elongation factor 1 subunit beta: chromatin immunoprecipitation-chip, cellular response to heat
- NTG1 (YAL015C), bifunctional N-glycosylase/AP lyase NTG1: chromatin immunoprecipitation-chip, cellular response to heat
- MAK16 (YAL025C), ribosome biosynthesis protein MAK16: chromatin immunoprecipitation-chip, cellular response to heat
- FUN12 (YAL035W), translation initiation factor eIF5B: chromatin immunoprecipitation-chip, cellular response to heat
- RBG1 (YAL036C), GTP-binding protein RBG1: chromatin immunoprecipitation-chip, cellular response to heat
- ERV46 (YAL042W), retrograde cargo receptor ERV46: chromatin immunoprecipitation-chip, cellular response to heat
- GEM1 (YAL048C), ERMES complex Ca(2+)-binding regulatory GTPase GEM1: chromatin immunoprecipitation-chip, cellular response to heat
- ACS1 (YAL054C), acetate--CoA ligase 1: chromatin immunoprecipitation-chip, cellular response to heat
- DFP1 (YAR023C), DUP240 family protein: chromatin immunoprecipitation-chip, cellular response to heat
- FLO1 (YAR050W), flocculin FLO1: chromatin immunoprecipitation-chip, cellular response to heat
- APN2 (YBL019W), DNA-(apurinic or apyrimidinic site) lyase APN2: chromatin immunoprecipitation-chip, cellular response to heat
- STU1 (YBL034C), Stu1p: chromatin immunoprecipitation-chip, cellular response to heat
- ERD2 (YBL040C), Erd2p: chromatin immunoprecipitation-chip, cellular response to heat
- PRE7 (YBL041W), proteasome core particle subunit beta 6: chromatin immunoprecipitation-chip, cellular response to heat
- YBL055C, 3'-5'-exodeoxyribonuclease: chromatin immunoprecipitation-chip, cellular response to heat
- PRX1 (YBL064C), thioredoxin peroxidase PRX1: chromatin immunoprecipitation-chip, cellular response to heat
- UBP13 (YBL067C), ubiquitin-specific protease UBP13: chromatin immunoprecipitation-chip, cellular response to heat
- RPL32 (YBL092W), 60S ribosomal protein eL32 RPL32: chromatin immunoprecipitation-chip, cellular response to heat
- ROX3 (YBL093C), Rox3p: chromatin immunoprecipitation-chip, cellular response to heat
- YBL100W-C, uncharacterized protein: chromatin immunoprecipitation-chip, cellular response to heat
- ECM21 (YBL101C), Ecm21p: chromatin immunoprecipitation-chip, cellular response to heat
- MIX23 (YBL107C), Mix23p: chromatin immunoprecipitation-chip, cellular response to heat
- FLR1 (YBR008C), Flr1p: chromatin immunoprecipitation-chip, cellular response to heat
- HHF1 (YBR009C), histone H4: chromatin immunoprecipitation-chip, cellular response to heat
- IPP1 (YBR011C), inorganic diphosphatase IPP1: chromatin immunoprecipitation-chip, cellular response to heat
- FUR4 (YBR021W), uracil permease: chromatin immunoprecipitation-chip, cellular response to heat
- RPL4A (YBR031W), 60S ribosomal protein uL4 RPL4A: chromatin immunoprecipitation-chip, cellular response to heat
- TAT1 (YBR069C), amino acid transporter TAT1: chromatin immunoprecipitation-chip, cellular response to heat
- ECM8 (YBR076W), Ecm8p: chromatin immunoprecipitation-chip, cellular response to heat
- RPL19A (YBR084C-A), 60S ribosomal protein eL19 RPL19A: chromatin immunoprecipitation-chip, cellular response to heat
- MIS1 (YBR084W), trifunctional formate-tetrahydrofolate ligase/methenyltetrahydrofolate cyclohydrolase/methylenetetrahydrofolate dehydrogenase MIS1: chromatin immunoprecipitation-chip, cellular response to heat
- IST2 (YBR086C), Ist2p: chromatin immunoprecipitation-chip, cellular response to heat
- RFC5 (YBR087W), replication factor C subunit 5: chromatin immunoprecipitation-chip, cellular response to heat
- PHO5 (YBR093C), acid phosphatase PHO5: chromatin immunoprecipitation-chip, cellular response to heat
- VID24 (YBR105C), glucose-induced degradation complex subunit VID24: chromatin immunoprecipitation-chip, cellular response to heat
- IML3 (YBR107C), Iml3p: chromatin immunoprecipitation-chip, cellular response to heat
- AIM3 (YBR108W), Aim3p: chromatin immunoprecipitation-chip, cellular response to heat
- VMA2 (YBR127C), H(+)-transporting V1 sector ATPase subunit B: chromatin immunoprecipitation-chip, cellular response to heat
- AGP2 (YBR132C), Agp2p: chromatin immunoprecipitation-chip, cellular response to heat
- IRA1 (YBR140C), GTPase-activating protein IRA1: chromatin immunoprecipitation-chip, cellular response to heat
- MAK5 (YBR142W), ATP-dependent RNA helicase: chromatin immunoprecipitation-chip, cellular response to heat
- YSW1 (YBR148W), Ysw1p: chromatin immunoprecipitation-chip, cellular response to heat
- RPB5 (YBR154C), DNA-directed RNA polymerase core subunit RPB5: chromatin immunoprecipitation-chip, cellular response to heat
- CNS1 (YBR155W), HSP70/90 family co-chaperone CNS1: chromatin immunoprecipitation-chip, cellular response to heat
- TOS1 (YBR162C), Tos1p: chromatin immunoprecipitation-chip, cellular response to heat
- RPL21A (YBR191W), 60S ribosomal protein eL21 RPL21A: chromatin immunoprecipitation-chip, cellular response to heat
- MCM7 (YBR202W), DNA replication licensing factor MCM7: chromatin immunoprecipitation-chip, cellular response to heat
- ATG12 (YBR217W), Atg12p: chromatin immunoprecipitation-chip, cellular response to heat
- YBR219C, uncharacterized protein: chromatin immunoprecipitation-chip, cellular response to heat
- COQ21 (YBR230W-A), Coq21p: chromatin immunoprecipitation-chip, cellular response to heat
- SDH8 (YBR269C), Sdh8p: chromatin immunoprecipitation-chip, cellular response to heat
- RIF1 (YBR275C), DNA-binding protein RIF1: chromatin immunoprecipitation-chip, cellular response to heat
- NFS1 (YCL017C), cysteine desulfurase: chromatin immunoprecipitation-chip, cellular response to heat
- AGP1 (YCL025C), amino acid transporter AGP1: chromatin immunoprecipitation-chip, cellular response to heat
- HBN1 (YCL026C-B), putative nitroreductase: chromatin immunoprecipitation-chip, cellular response to heat
- SPB1 (YCL054W), 27S pre-rRNA (guanosine2922-2'-O)-methyltransferase: chromatin immunoprecipitation-chip, cellular response to heat
- HMLALPHA2 (YCL067C), homeodomain mating type protein alpha2: chromatin immunoprecipitation-chip, cellular response to heat
- MATALPHA2 (YCR039C), homeodomain mating type protein alpha2: chromatin immunoprecipitation-chip, cellular response to heat
- MATALPHA1 (YCR040W), transcriptional co-activator mating type protein alpha: chromatin immunoprecipitation-chip, cellular response to heat
- KIN82 (YCR091W), putative serine/threonine protein kinase KIN82: chromatin immunoprecipitation-chip, cellular response to heat
- YCR095W-A, uncharacterized protein: chromatin immunoprecipitation-chip, cellular response to heat
- MED2 (YDL005C), Med2p: chromatin immunoprecipitation-chip, cellular response to heat
- PTC1 (YDL006W), type 2C protein phosphatase PTC1: chromatin immunoprecipitation-chip, cellular response to heat
- DBP10 (YDL031W), ATP-dependent RNA helicase DBP10: chromatin immunoprecipitation-chip, cellular response to heat
- PRM7 (YDL039C), pheromone-regulated protein PRM7: chromatin immunoprecipitation-chip, cellular response to heat
- NAT1 (YDL040C), peptide alpha-N-acetyltransferase complex A subunit NAT1: chromatin immunoprecipitation-chip, cellular response to heat
- SYO1 (YDL063C), Syo1p: chromatin immunoprecipitation-chip, cellular response to heat
- BDF2 (YDL070W), Bdf2p: chromatin immunoprecipitation-chip, cellular response to heat
- SUB2 (YDL084W), ATP-dependent RNA helicase SUB2: chromatin immunoprecipitation-chip, cellular response to heat
- NDE2 (YDL085W), NADH-ubiquinone reductase (H(+)-translocating) NDE2: chromatin immunoprecipitation-chip, cellular response to heat
- LUC7 (YDL087C), Luc7p: chromatin immunoprecipitation-chip, cellular response to heat
- RAM1 (YDL090C), protein farnesyltransferase: chromatin immunoprecipitation-chip, cellular response to heat
- NUP84 (YDL116W), Nup84p: chromatin immunoprecipitation-chip, cellular response to heat
- YDL124W, aldo-keto reductase superfamily protein: chromatin immunoprecipitation-chip, cellular response to heat
- HNT1 (YDL125C), adenosine 5'-monophosphoramidase: chromatin immunoprecipitation-chip, cellular response to heat
- PCL2 (YDL127W), cyclin PCL2: chromatin immunoprecipitation-chip, cellular response to heat
- VCX1 (YDL128W), Vcx1p: chromatin immunoprecipitation-chip, cellular response to heat
- YDL129W, uncharacterized protein: microarray RNA expression level
- RDI1 (YDL135C), Rdi1p: chromatin immunoprecipitation-chip, cellular response to heat
- CRD1 (YDL142C), cardiolipin synthase: chromatin immunoprecipitation-chip, cellular response to heat
- CDC9 (YDL164C), DNA ligase (ATP) CDC9: chromatin immunoprecipitation-chip, cellular response to heat
- LYS20 (YDL182W), homocitrate synthase LYS20: chromatin immunoprecipitation-chip, cellular response to heat
- GGC1 (YDL198C), Ggc1p: chromatin immunoprecipitation-chip, cellular response to heat
- NHP2 (YDL208W), snoRNA-binding protein NHP2: chromatin immunoprecipitation-chip, cellular response to heat
- PRR2 (YDL214C), serine/threonine protein kinase PRR2: chromatin immunoprecipitation-chip, cellular response to heat
- SSB1 (YDL229W), Hsp70 family ATPase SSB1: chromatin immunoprecipitation-chip
- OST4 (YDL232W), olichyl-diphosphooligosaccharide--protein glycotransferase OST4: chromatin immunoprecipitation-chip, cellular response to heat
- MFG1 (YDL233W), Mfg1p: chromatin immunoprecipitation-chip, cellular response to heat
- AIM6 (YDL237W), Aim6p: chromatin immunoprecipitation-chip, cellular response to heat
- GUD1 (YDL238C), guanine deaminase: chromatin immunoprecipitation-chip, cellular response to heat
- LRG1 (YDL240W), GTPase-activating protein LRG1: chromatin immunoprecipitation-chip, cellular response to heat
- YDR003W-A, uncharacterized protein: chromatin immunoprecipitation-chip, cellular response to heat
- RPS11A (YDR025W), 40S ribosomal protein uS17 RPS11A: chromatin immunoprecipitation-chip, cellular response to heat
- ENA1 (YDR040C), Na(+)/Li(+)-exporting P-type ATPase ENA1: chromatin immunoprecipitation-chip, cellular response to heat
- MRX14 (YDR115W), mitochondrial 54S ribosomal protein bL34m MRX14: chromatin immunoprecipitation-chip, cellular response to heat
- INO2 (YDR123C), Ino2p: chromatin immunoprecipitation-chip, cellular response to heat
- FIN1 (YDR130C), Fin1p: chromatin immunoprecipitation-chip, cellular response to heat
- TAF12 (YDR145W), Taf12p: chromatin immunoprecipitation-chip, cellular response to heat
- GIR2 (YDR152W), Gir2p: chromatin immunoprecipitation-chip, cellular response to heat
- HOM2 (YDR158W), aspartate-semialdehyde dehydrogenase: chromatin immunoprecipitation-chip, cellular response to heat
- SEC1 (YDR164C), Sec1p: chromatin immunoprecipitation-chip, cellular response to heat
- CDC37 (YDR168W), Hsp90 co-chaperone CDC37: chromatin immunoprecipitation-chip, cellular response to heat
- SEC7 (YDR170C), Arf family guanine nucleotide exchange factor SEC7: chromatin immunoprecipitation-chip, cellular response to heat
- SLY1 (YDR189W), syntaxin-binding protein: chromatin immunoprecipitation-chip, cellular response to heat
- NUP42 (YDR192C), FG-nucleoporin NUP42: chromatin immunoprecipitation-chip, cellular response to heat
- YDR194W-A, uncharacterized protein: chromatin immunoprecipitation-chip, cellular response to heat
- TCP1 (YDR212W), chaperonin-containing T-complex alpha subunit TCP1: chromatin immunoprecipitation-chip, cellular response to heat
- SIR4 (YDR227W), chromatin-silencing protein SIR4: chromatin immunoprecipitation-chip, cellular response to heat
- HSP78 (YDR258C), chaperone ATPase HSP78: chromatin immunoprecipitation-chip, cellular response to heat
- NSE3 (YDR288W), Smc5-Smc6 complex subunit NSE3: chromatin immunoprecipitation-chip, cellular response to heat
- SRP101 (YDR292C), signal recognition particle receptor subunit alpha: chromatin immunoprecipitation-chip, cellular response to heat
- CPR5 (YDR304C), peptidylprolyl isomerase family protein CPR5: chromatin immunoprecipitation-chip, cellular response to heat
- HIM1 (YDR317W), Him1p: chromatin immunoprecipitation-chip, cellular response to heat
- UTP4 (YDR324C), small subunit rRNA maturation protein UTP4: chromatin immunoprecipitation-chip, cellular response to heat
- HXT3 (YDR345C), hexose transporter HXT3: chromatin immunoprecipitation-chip, cellular response to heat
- MRP1 (YDR347W), mitochondrial 37S ribosomal protein mS43 MRP1: chromatin immunoprecipitation-chip, cellular response to heat
- ATP22 (YDR350C), Atp22p: chromatin immunoprecipitation-chip, cellular response to heat
- TRR1 (YDR353W), thioredoxin-disulfide reductase TRR1: chromatin immunoprecipitation-chip, cellular response to heat
- TFC6 (YDR362C), transcription factor TFIIIC subunit TFC6: chromatin immunoprecipitation-chip, cellular response to heat
- CDC40 (YDR364C), Cdc40p: chromatin immunoprecipitation-chip, cellular response to heat
- MOR1 (YDR366C), Mor1p: chromatin immunoprecipitation-chip, cellular response to heat
- DXO1 (YDR370C), Dxo1p: chromatin immunoprecipitation-chip, cellular response to heat
- RGA2 (YDR379W), GTPase-activating protein RGA2: chromatin immunoprecipitation-chip, cellular response to heat
- RVS167 (YDR388W), amphiphysin: chromatin immunoprecipitation-chip, cellular response to heat
- SAC7 (YDR389W), GTPase-activating protein SAC7: chromatin immunoprecipitation-chip, cellular response to heat
- TRS120 (YDR407C), TRAPPII-specific subunit TRS120: chromatin immunoprecipitation-chip, cellular response to heat
- STE14 (YDR410C), protein-S-isoprenylcysteine carboxyl O-methyltransferase: chromatin immunoprecipitation-chip
- SIP1 (YDR422C), Sip1p: chromatin immunoprecipitation-chip, cellular response to heat
- YHP1 (YDR451C), Yhp1p: chromatin immunoprecipitation-chip, cellular response to heat
- PPN1 (YDR452W), endopolyphosphatase: chromatin immunoprecipitation-chip, cellular response to heat
- PFA5 (YDR459C), palmitoyltransferase PFA5: chromatin immunoprecipitation-chip, cellular response to heat
- SPP41 (YDR464W), Spp41p: chromatin immunoprecipitation-chip, cellular response to heat
- GIN4 (YDR507C), protein kinase GIN4: chromatin immunoprecipitation-chip, cellular response to heat
- SDH7 (YDR511W), Sdh7p: chromatin immunoprecipitation-chip, cellular response to heat
- EMI1 (YDR512C), Emi1p: chromatin immunoprecipitation-chip, cellular response to heat
- HLR1 (YDR528W), Hlr1p: chromatin immunoprecipitation-chip, cellular response to heat
- HSP31 (YDR533C), glutathione-independent methylglyoxalase: chromatin immunoprecipitation-chip, cellular response to heat
- PAD1 (YDR538W), phenylacrylic acid decarboxylase PAD1: chromatin immunoprecipitation-chip, cellular response to heat
- GLC3 (YEL011W), 1,4-alpha-glucan branching enzyme: chromatin immunoprecipitation-chip, cellular response to heat
- YEL025C, uncharacterized protein: chromatin immunoprecipitation-chip, cellular response to heat
- UTR2 (YEL040W), chitin transglycosylase UTR2: chromatin immunoprecipitation-chip, cellular response to heat
- TCA17 (YEL048C), Tca17p: chromatin immunoprecipitation-chip, cellular response to heat
- HAT2 (YEL056W), Hat2p: chromatin immunoprecipitation-chip, cellular response to heat
- SDD1 (YEL057C), Sdd1p: chromatin immunoprecipitation-chip, cellular response to heat
- HPA3 (YEL066W), D-amino-acid N-acetyltransferase: chromatin immunoprecipitation-chip, cellular response to heat
- NUG1 (YER006W), RNA-binding GTPase NUG1: chromatin immunoprecipitation-chip, cellular response to heat
- HEM14 (YER014W), oxygen-dependent protoporphyrinogen oxidase: chromatin immunoprecipitation-chip, cellular response to heat
- YER034W, uncharacterized protein: chromatin immunoprecipitation-chip, cellular response to heat
- SAH1 (YER043C), adenosylhomocysteinase: chromatin immunoprecipitation-chip, cellular response to heat
- MEI4 (YER044C-A), Mei4p: chromatin immunoprecipitation-chip, cellular response to heat
- GIP2 (YER054C), Gip2p: chromatin immunoprecipitation-chip, cellular response to heat
- ICP55 (YER078C), aminopeptidase: chromatin immunoprecipitation-chip, cellular response to heat
- GET2 (YER083C), GET complex subunit GET2: chromatin immunoprecipitation-chip, cellular response to heat
- SBH1 (YER087C-B), Arf family guanine nucleotide exchange factor SBH1: chromatin immunoprecipitation-chip, cellular response to heat
- AIM10 (YER087W), putative proline--tRNA ligase AIM10: chromatin immunoprecipitation-chip, cellular response to heat
- GLE2 (YER107C), RNA export factor GLE2: chromatin immunoprecipitation-chip, cellular response to heat
- SWI4 (YER111C), SBF complex DNA-binding subunit SWI4: chromatin immunoprecipitation-chip, cellular response to heat
- BEM2 (YER155C), GTPase-activating protein BEM2: chromatin immunoprecipitation-chip, cellular response to heat
- ADK2 (YER170W), adenylate kinase ADK2: chromatin immunoprecipitation-chip, cellular response to heat
- PDA1 (YER178W), pyruvate dehydrogenase (acetyl-transferring) subunit E1 alpha: chromatin immunoprecipitation-chip, cellular response to heat
- FMP10 (YER182W), Fmp10p: chromatin immunoprecipitation-chip, cellular response to heat
- GNA1 (YFL017C), glucosamine 6-phosphate N-acetyltransferase: chromatin immunoprecipitation-chip, cellular response to heat
- MOB2 (YFL034C-B), Mob2p: chromatin immunoprecipitation-chip, cellular response to heat
- UBP6 (YFR010W), ubiquitin-specific protease UBP6: chromatin immunoprecipitation-chip, cellular response to heat
- LSB3 (YFR024C-A), Lsb3p: chromatin immunoprecipitation-chip, cellular response to heat
- MET10 (YFR030W), sulfite reductase subunit alpha: chromatin immunoprecipitation-chip, cellular response to heat
- MIN10 (YFR032C-B), Min10p: chromatin immunoprecipitation-chip, cellular response to heat
- IRC6 (YFR043C), Irc6p: chromatin immunoprecipitation-chip, cellular response to heat
- CNN1 (YFR046C), centromere-binding protein CNN1: chromatin immunoprecipitation-chip, cellular response to heat
- BNA6 (YFR047C), nicotinate-nucleotide diphosphorylase (carboxylating): chromatin immunoprecipitation-chip, cellular response to heat
- RMD8 (YFR048W), Rmd8p: chromatin immunoprecipitation-chip, cellular response to heat
- RET2 (YFR051C), coatomer subunit delta: chromatin immunoprecipitation-chip, cellular response to heat
- ERG26 (YGL001C), sterol-4-alpha-carboxylate 3-dehydrogenase (decarboxylating): chromatin immunoprecipitation-chip, cellular response to heat
- PUF4 (YGL014W), Puf4p: chromatin immunoprecipitation-chip, cellular response to heat
- OLE1 (YGL055W), stearoyl-CoA 9-desaturase: chromatin immunoprecipitation-chip, cellular response to heat
- SDS23 (YGL056C), Sds23p: chromatin immunoprecipitation-chip, cellular response to heat
- RAD6 (YGL058W), E2 ubiquitin-conjugating protein RAD6: chromatin immunoprecipitation-chip, cellular response to heat
- RPL7A (YGL076C), 60S ribosomal protein uL30 RPL7A: chromatin immunoprecipitation-chip, cellular response to heat
- MIY3 (YGL082W), Miy3p: chromatin immunoprecipitation-chip, cellular response to heat
- GUP1 (YGL084C), O-acyltransferase: chromatin immunoprecipitation-chip, cellular response to heat
- MAD1 (YGL086W), coiled-coil domain-containing protein MAD1: chromatin immunoprecipitation-chip, cellular response to heat
- VPS45 (YGL095C), Vps45p: chromatin immunoprecipitation-chip, cellular response to heat
- SEH1 (YGL100W), Seh1p: chromatin immunoprecipitation-chip, cellular response to heat
- RPL28 (YGL103W), 60S ribosomal protein uL15 RPL28: chromatin immunoprecipitation-chip, cellular response to heat
- SEC27 (YGL137W), coatomer subunit beta': chromatin immunoprecipitation-chip, cellular response to heat
- GPI10 (YGL142C), putative glycosylphosphatidylinositol-alpha 1,2 mannosyltransferase: chromatin immunoprecipitation-chip, cellular response to heat
- RAD54 (YGL163C), DNA-dependent ATPase RAD54: chromatin immunoprecipitation-chip, cellular response to heat
- DSD1 (YGL196W), D-serine ammonia-lyase DSD1: chromatin immunoprecipitation-chip, cellular response to heat
- MDS3 (YGL197W), Mds3p: chromatin immunoprecipitation-chip, cellular response to heat
- EMP24 (YGL200C), Emp24p: chromatin immunoprecipitation-chip, cellular response to heat
- POX1 (YGL205W), acyl-CoA oxidase: chromatin immunoprecipitation-chip, cellular response to heat
- SHE10 (YGL228W), She10p: chromatin immunoprecipitation-chip, cellular response to heat
- ADE5,7 (YGL234W), bifunctional aminoimidazole ribotide synthase/glycinamide ribotide synthase: chromatin immunoprecipitation-chip, cellular response to heat
- ZRT1 (YGL255W), high-affinity Zn(2+) transporter ZRT1: chromatin immunoprecipitation-chip, cellular response to heat
- YGL258W-A, uncharacterized protein: chromatin immunoprecipitation-chip, cellular response to heat
- YPS5 (YGL259W), Yps5p: chromatin immunoprecipitation-chip, cellular response to heat
- SNU71 (YGR013W), Snu71p: chromatin immunoprecipitation-chip, cellular response to heat
- EAT1 (YGR015C), putative hydrolase: chromatin immunoprecipitation-chip, cellular response to heat
- YGR035C, uncharacterized protein: chromatin immunoprecipitation-chip, cellular response to heat
- ACB1 (YGR037C), long-chain fatty acid transporter ACB1: chromatin immunoprecipitation-chip, cellular response to heat
- FMP48 (YGR052W), protein kinase FMP48: chromatin immunoprecipitation-chip, cellular response to heat
- YGR054W, translation initiation factor 2A: chromatin immunoprecipitation-chip, cellular response to heat
- PEF1 (YGR058W), Pef1p: chromatin immunoprecipitation-chip, cellular response to heat
- UPF3 (YGR072W), Upf3p: chromatin immunoprecipitation-chip, cellular response to heat
- PRP38 (YGR075C), U4/U6-U5 snRNP complex subunit PRP38: chromatin immunoprecipitation-chip, cellular response to heat
- MRPL25 (YGR076C), mitochondrial 54S ribosomal protein mL59 MRPL25: chromatin immunoprecipitation-chip, cellular response to heat
- PDC6 (YGR087C), indolepyruvate decarboxylase 6: chromatin immunoprecipitation-chip, cellular response to heat
- ASK10 (YGR097W), Ask10p: chromatin immunoprecipitation-chip, cellular response to heat
- VMA21 (YGR105W), Vma21p: chromatin immunoprecipitation-chip, cellular response to heat
- YGR117C, uncharacterized protein: chromatin immunoprecipitation-chip, cellular response to heat
- VSB1 (YGR125W), Vsb1p: chromatin immunoprecipitation-chip, cellular response to heat
- YGR130C, uncharacterized protein: chromatin immunoprecipitation-chip, cellular response to heat
- CYS4 (YGR155W), cystathionine beta-synthase CYS4: chromatin immunoprecipitation-chip, cellular response to heat
- NSR1 (YGR159C), Nsr1p: chromatin immunoprecipitation-chip, cellular response to heat
- PUS6 (YGR169C), pseudouridine synthase PUS6: chromatin immunoprecipitation-chip, cellular response to heat
- RNR4 (YGR180C), ribonucleotide-diphosphate reductase subunit RNR4: chromatin immunoprecipitation-chip; microarray RNA expression level
- YGR204C-A, uncharacterized protein: chromatin immunoprecipitation-chip, cellular response to heat
- ZPR1 (YGR211W), zinc finger-containing protein ZPR1: chromatin immunoprecipitation-chip, cellular response to heat
- MGA1 (YGR249W), Mga1p: chromatin immunoprecipitation-chip, cellular response to heat
- SAY1 (YGR263C), steryl deacetylase: chromatin immunoprecipitation-chip, cellular response to heat
- FOL2 (YGR267C), GTP cyclohydrolase I: chromatin immunoprecipitation-chip, cellular response to heat
- RTT102 (YGR275W), Rtt102p: chromatin immunoprecipitation-chip, cellular response to heat
- ERV29 (YGR284C), protein ERV29: chromatin immunoprecipitation-chip, cellular response to heat
- COS6 (YGR295C), Cos6p: chromatin immunoprecipitation-chip, cellular response to heat
- HSE1 (YHL002W), ESCRT-0 subunit protein HSE1: chromatin immunoprecipitation-chip, cellular response to heat
- ETP1 (YHL010C), Etp1p: chromatin immunoprecipitation-chip, cellular response to heat
- GUT1 (YHL032C), glycerol kinase: chromatin immunoprecipitation-chip, cellular response to heat
- SBP1 (YHL034C), Sbp1p: chromatin immunoprecipitation-chip, cellular response to heat
- VMR1 (YHL035C), putative ATP-binding cassette multidrug transporter VMR1: chromatin immunoprecipitation-chip, cellular response to heat
- YHL048C-A, uncharacterized protein: chromatin immunoprecipitation-chip, cellular response to heat
- GPA1 (YHR005C), guanine nucleotide-binding protein subunit alpha: chromatin immunoprecipitation-chip, cellular response to heat
- YSC83 (YHR017W), Ysc83p: chromatin immunoprecipitation-chip, cellular response to heat
- DAP2 (YHR028C), dipeptidyl aminopeptidase: chromatin immunoprecipitation-chip, cellular response to heat
- PUT2 (YHR037W), 1-pyrroline-5-carboxylate dehydrogenase: chromatin immunoprecipitation-chip, cellular response to heat
- RRF1 (YHR038W), Rrf1p: chromatin immunoprecipitation-chip, cellular response to heat
- VMA22 (YHR060W), Vma22p: chromatin immunoprecipitation-chip, cellular response to heat
- PAN5 (YHR063C), 2-dehydropantoate 2-reductase PAN5: chromatin immunoprecipitation-chip, cellular response to heat
- ERG7 (YHR072W), lanosterol synthase ERG7: chromatin immunoprecipitation-chip, cellular response to heat
- SAM35 (YHR083W), SAM complex subunit SAM35: chromatin immunoprecipitation-chip, cellular response to heat
- YHR086W-A, uncharacterized protein: chromatin immunoprecipitation-chip, cellular response to heat
- PAL2 (YHR097C), Pal2p: chromatin immunoprecipitation-chip, cellular response to heat
- CDC12 (YHR107C), septin CDC12: chromatin immunoprecipitation-chip, cellular response to heat
- GGA2 (YHR108W), phosphatidylinositol 4-phosphate-binding protein: chromatin immunoprecipitation-chip, cellular response to heat
- ERP5 (YHR110W), Erp5p: chromatin immunoprecipitation-chip, cellular response to heat
- UBA4 (YHR111W), Uba4p: chromatin immunoprecipitation-chip, cellular response to heat
- COX23 (YHR116W), Cox23p: chromatin immunoprecipitation-chip, cellular response to heat
- NSG1 (YHR133C), Nsg1p: chromatin immunoprecipitation-chip, cellular response to heat
- RTT107 (YHR154W), Rtt107p: chromatin immunoprecipitation-chip, cellular response to heat
- YHR175W-A, uncharacterized protein: chromatin immunoprecipitation-chip, cellular response to heat
- RGD3 (YHR182W), Rgd3p: chromatin immunoprecipitation-chip, cellular response to heat
- PFS1 (YHR185C), Pfs1p: chromatin immunoprecipitation-chip, cellular response to heat
- IKI1 (YHR187W), Elongator subunit IKI1: chromatin immunoprecipitation-chip, cellular response to heat
- ERG9 (YHR190W), bifunctional farnesyl-diphosphate farnesyltransferase/squalene synthase: chromatin immunoprecipitation-chip, cellular response to heat
- RIX1 (YHR197W), Rix1p: chromatin immunoprecipitation-chip, cellular response to heat
- AIM18 (YHR198C), Aim18p: chromatin immunoprecipitation-chip, cellular response to heat
- YIL001W, uncharacterized protein: chromatin immunoprecipitation-chip, cellular response to heat
- FAA3 (YIL009W), long-chain fatty acid-CoA ligase FAA3: chromatin immunoprecipitation-chip, cellular response to heat
- ATG45 (YIL024C), Atg45p: chromatin immunoprecipitation-chip, cellular response to heat
- RPL34B (YIL052C), 60S ribosomal protein eL34 RPL34B: chromatin immunoprecipitation-chip, cellular response to heat
- RNR3 (YIL066C), ribonucleotide-diphosphate reductase subunit RNR3: chromatin immunoprecipitation-chip; microarray RNA expression level
- PCI8 (YIL071C), Pci8p: chromatin immunoprecipitation-chip, cellular response to heat
- KTR7 (YIL085C), putative mannosyltransferase: chromatin immunoprecipitation-chip, cellular response to heat
- YIL092W, uncharacterized protein: chromatin immunoprecipitation-chip, cellular response to heat
- BMT5 (YIL096C), 25S rRNA (uracil2634-N3)-methyltransferase: chromatin immunoprecipitation-chip, cellular response to heat
- MOB1 (YIL106W), Mob1p: chromatin immunoprecipitation-chip, cellular response to heat
- QDR1 (YIL120W), multidrug transporter: chromatin immunoprecipitation-chip, cellular response to heat
- SIM1 (YIL123W), putative glucosidase SIM1: chromatin immunoprecipitation-chip, cellular response to heat
- MET18 (YIL128W), Met18p: chromatin immunoprecipitation-chip, cellular response to heat
- AIM20 (YIL158W), Aim20p: chromatin immunoprecipitation-chip, cellular response to heat
- SUC2 (YIL162W), beta-fructofuranosidase SUC2: chromatin immunoprecipitation-chip, cellular response to heat
- YIL165C, uncharacterized protein: chromatin immunoprecipitation-chip, cellular response to heat
- GTT1 (YIR038C), bifunctional glutathione transferase/peroxidase: chromatin immunoprecipitation-chip, cellular response to heat
- YPS6 (YIR039C), aspartyl protease: chromatin immunoprecipitation-chip, cellular response to heat
- SYS1 (YJL004C), Sys1p: chromatin immunoprecipitation-chip, cellular response to heat
- CCT3 (YJL014W), chaperonin-containing T-complex subunit CCT3: chromatin immunoprecipitation-chip, cellular response to heat
- MPS3 (YJL019W), Mps3p: chromatin immunoprecipitation-chip, cellular response to heat
- RNR2 (YJL026W), ribonucleotide-diphosphate reductase subunit RNR2: microarray RNA expression level
- MAD2 (YJL030W), spindle checkpoint protein MAD2: chromatin immunoprecipitation-chip, cellular response to heat
- KAR2 (YJL034W), Hsp70 family ATPase KAR2: chromatin immunoprecipitation-chip, cellular response to heat
- SDH9 (YJL045W), succinate dehydrogenase SDH9: chromatin immunoprecipitation-chip, cellular response to heat
- AIM22 (YJL046W), putative lipoate--protein ligase: chromatin immunoprecipitation-chip, cellular response to heat
- TDH1 (YJL052W), glyceraldehyde-3-phosphate dehydrogenase (phosphorylating) TDH1: chromatin immunoprecipitation-chip, cellular response to heat
- EXO70 (YJL085W), GTP-Rho binding exocyst subunit EXO70: chromatin immunoprecipitation-chip, cellular response to heat
- TRL1 (YJL087C), tRNA ligase: chromatin immunoprecipitation-chip, cellular response to heat
- GSH1 (YJL101C), glutamate--cysteine ligase: chromatin immunoprecipitation-chip, cellular response to heat
- GZF3 (YJL110C), Gzf3p: chromatin immunoprecipitation-chip, cellular response to heat
- PBS2 (YJL128C), mitogen-activated protein kinase kinase PBS2: chromatin immunoprecipitation-chip, cellular response to heat
- FMP33 (YJL161W), Fmp33p: chromatin immunoprecipitation-chip, cellular response to heat
- SWI3 (YJL176C), Swi3p: chromatin immunoprecipitation-chip, cellular response to heat
- RPL17B (YJL177W), 60S ribosomal protein uL22 RPL17B: chromatin immunoprecipitation-chip, cellular response to heat
- SWE1 (YJL187C), tyrosine protein kinase SWE1: chromatin immunoprecipitation-chip, cellular response to heat
- SOP4 (YJL192C), Sop4p: chromatin immunoprecipitation-chip, cellular response to heat
- YJL193W, uncharacterized protein: chromatin immunoprecipitation-chip, cellular response to heat
- RCY1 (YJL204C), Rcy1p: chromatin immunoprecipitation-chip, cellular response to heat
- MPP10 (YJR002W), rRNA-processing protein MPP10: chromatin immunoprecipitation-chip, cellular response to heat

Regulator gene: YLR176C, Rfx1p
